EHF (Homo sapiens): relations recorded in Comparative Toxicogenomics Database
Pathway Commons computed the links between genes from records about chemicals. Many just mean that two genes share a chemical or a treatment in the cited papers.

EHF has its expression controlled by IFNA1 [PMID 20370541]; IFNA13 [PMID 20370541]; PIK3CA [PMID 20453058]; TGFB1 [PMID 30165855]; TP53 [PMID 15016801].
EHF is affected by (-)-demecolcine [PMID 23649840]; 17beta-estradiol [PMID 20660070, 30165855]; 17beta-hydroxy-5alpha-androstan-3-one [PMID 29581250]; 2,3,7,8-tetrachlorodibenzodioxine [PMID 23152189]; 5-fluorouracil; Copper [PMID 20971185]; Licochalcone B [PMID 33647349]; Rosiglitazone [PMID 16982809]; S-(1,2-dichlorovinyl)-L-cysteine [PMID 35811015]; antimonite [PMID 32076005]; arsenite(3-) [PMID 23974009, 32076005]; benzo[a]pyrene [PMID 27901495]; bisphenol A [PMID 31601247]; calcitriol [PMID 26485663]; cisplatin [PMID 27392435]; crocidolite asbestos [PMID 17331233, 24160326]; ethyl methanesulfonate [PMID 23649840]; formaldehyde [PMID 23649840]; fulvestrant [PMID 31601247]; genistein [PMID 26865667]; geraniol [PMID 27683099]; lipopolysaccharide [PMID 35811015]; methyl methanesulfonate [PMID 23649840]; methylarsonous acid [PMID 20886546]; paclitaxel [PMID 19682730].
EHF is affected by progesterone [PMID 20660070]; silicon dioxide [PMID 25895662]; sulforaphane [PMID 31838189]; urethane [PMID 28818685]; valproic acid [PMID 28001369]; vemurafenib [PMID 27169980]; zidovudine [PMID 20370541].